DNAJB11: innate immunity interactions
Curated in InnateDB. Organism: Homo sapiens.

- ADRB2 interacts with DNAJB11 (physical association). coimmunoprecipitation, epithelial cell, embryonic kidney cell line, PMID 23798571; affinity chromatography technology, PMID 23798571
- DNAJB11 interacts with ELAVL1 (physical association; DNAJB11 rna). anti bait coimmunoprecipitation, epithelial cell, cervical cancer cell line, PMID 19322201
- DNAJB11 interacts with IKBKAP (physical association). anti tag coimmunoprecipitation, embryonic kidney cell line, PMID 18303054; affinity chromatography technology, PMID 18303054